MNXR167664: reaction in the MetaNetX namespace

Reaction: (12Z,15Z,18Z,21Z,24Z,27Z)-triacontahexaenoyl-CoA + NADP(+) = (2E,12Z,15Z,18Z,21Z,24Z,27Z)-triacontaheptaenoyl-CoA + H(+) + NADPH
Mass and charge balanced.
Compounds:
- (12Z,15Z,18Z,21Z,24Z,27Z)-triacontahexaenoyl-CoA (MNXM145937; chebi:74315), C51H78N7O17P3S, charge -4, SMILES CC/C=C\C/C=C\C/C=C\C/C=C\C/C=C\C/C=C\CCCCCCCCCCC(=O)SCCNC(=O)CCNC(=O)[C@H](O)C(C)(C)COP(=O)([O-])OP(=O)([O-])OC[C@H]1O[C@@H](N2C=NC3=C2N=CN=C3N)[C@H](O)[C@@H]1OP(=O)([O-])[O-]
- NADP(+) (MNXM5; chebi:58349), C21H25N7O17P3, charge -3, SMILES NC(=O)C1=CC=C[N+]([C@@H]2O[C@H](COP(=O)([O-])OP(=O)([O-])OC[C@H]3O[C@@H](N4C=NC5=C4N=CN=C5N)[C@H](OP(=O)([O-])[O-])[C@@H]3O)[C@@H](O)[C@H]2O)=C1
- (2E,12Z,15Z,18Z,21Z,24Z,27Z)-triacontaheptaenoyl-CoA (MNXM145967; chebi:76497), C51H76N7O17P3S, charge -4, SMILES CC/C=C\C/C=C\C/C=C\C/C=C\C/C=C\C/C=C\CCCCCCCC/C=C/C(=O)SCCNC(=O)CCNC(=O)[C@H](O)C(C)(C)COP(=O)([O-])OP(=O)([O-])OC[C@H]1O[C@@H](N2C=NC3=C2N=CN=C3N)[C@H](O)[C@@H]1OP(=O)([O-])[O-]
- H(+) (MNXM1; mnx:PROTON), H, charge 1, SMILES [H+]
- NADPH (MNXM738702; chebi:57783), C21H26N7O17P3, charge -4, SMILES NC(=O)C1=CN([C@@H]2O[C@H](COP(=O)([O-])OP(=O)([O-])OC[C@H]3O[C@@H](N4C=NC5=C4N=CN=C5N)[C@H](OP(=O)([O-])[O-])[C@@H]3O)[C@@H](O)[C@H]2O)C=CC1

The same reaction in each source database:
- Rhea 39607: (2E,12Z,15Z,18Z,21Z,24Z,27Z)-triacontaheptaenoyl-CoA + NADPH + H(+) = (12Z,15Z,18Z,21Z,24Z,27Z)-triacontahexaenoyl-CoA + NADP(+)
